An enzyme

Reaction
- geranylgeranyl diphosphate = cycloaraneosene + diphosphate

Reactions in KEGG
- Geranylgeranyl diphosphate <=> Cycloaraneosene + Diphosphate (R11858)

Substrates
- geranylgeranyl diphosphate

Products
- cycloaraneosene; diphosphate

This enzyme is cycloaraneosene synthase.
EC 4.2.3.191
Class: Lyases > Carbon-oxygen lyases > Acting on phosphates
Systematic name: geranylgeranyl-diphosphate diphosphate-lyase (cycloaraneosene-forming)
Also called: SdnA

Comment
- Isolated from the fungus Sordaria araneosa. Cycloaraneosene is a precursor of the antibiotic sordarin.

Orthologs
- cycloaraneosene synthase (SDNA, K22542)

History
- EC 4.2.3.191 created 2017

References
- Kudo F et al. Genome mining of the sordarin biosynthetic gene cluster from Sordaria araneosa Cain ATCC 36386: characterization of cycloaraneosene synthase and GDP-6-deoxyaltrose transferase. J Antibiot (Tokyo) 69:541-8 (2016) PMID:27072286
